MNXR110078: 4-galactosyl-N-acetylglucosaminide 3-alpha-L-fucosyltransferase

Reaction: GDP + G00086 = GDP-L-fucose + G00085
Not balanced or not checked.
EC numbers: 2.4.1.-; 2.4.1.152 (4-galactosyl-N-acetylglucosaminide 3-alpha-L-fucosyltransferase); 2.4.1.65 (3-galactosyl-N-acetylglucosaminide 4-alpha-L-fucosyltransferase)

The same reaction in each source database:
- KEGG R06224: GDP-L-fucose + G00085 <=> GDP + G00086
